ModelSEED model template for microbial

A template lists the reactions a draft metabolic model receives: conditional reactions when a genome encodes the functional roles of a complex, universal and spontaneous reactions always, gap-filling reactions only when needed for growth.

7036 conditional, 13304 gapfilling, 9 spontaneous, 2 universal reactions.

Biomass components: ATP -0.262 (rna); GTP -0.322 (rna); CTP -0.2 (rna); UTP -0.216 (rna); dATP -1 (dna); dGTP -1 (dna); dCTP -1 (dna); TTP -1 (dna); L-Glutamate -0.0492 (protein); Glycine -0.1145 (protein); L-Alanine -0.0961 (protein); L-Lysine -0.0641 (protein); L-Aspartate -0.0451 (protein); L-Arginine -0.0554 (protein); L-Glutamine -0.0492 (protein); L-Serine -0.0403 (protein); L-Methionine -0.0287 (protein); L-Tryptophan -0.0106 (protein); L-Phenylalanine -0.0347 (protein); L-Tyrosine -0.0271 (protein); L-Cysteine -0.0171 (protein); L-Leucine -0.0843 (protein); L-Histidine -0.0178 (protein); L-Proline -0.0414 (protein); L-Asparagine -0.0451 (protein); L-Valine -0.0791 (protein); L-Threonine -0.0474 (protein); L-Isoleucine -0.0543 (protein); ATP -1 (energy); Biomass 1 (other); Protein biosynthesis -1 (other); DNA replication -1 (other); RNA transcription -1 (other); CoA -1 (cofactor); ACP -1 (cofactor); NAD -1 (cofactor); NADP -1 (cofactor); K+ -1 (cofactor); Mg -1 (cofactor); Fe+3 -1 (cofactor); Ca2+ -1 (cofactor); Phosphate -1 (cofactor); Cl- -1 (cofactor); Co2+ -1 (cofactor); Cu2+ -1 (cofactor); FAD -1 (cofactor); Fe+2 -1 (cofactor); Mn2+ -1 (cofactor); Sulfate -1 (cofactor); Zn2+ -1 (cofactor); Pyridoxal phosphate -1 (cofactor); Riboflavin -1 (cofactor); S-Adenosyl-L-methionine -1 (cofactor); 10-Formyltetrahydrofolate -1 (cofactor); Tetrahydrofolate -1 (cofactor); 5-Methyltetrahydrofolate -1 (cofactor); GSH -1 (cofactor); Heme -1 (cofactor); Siroheme -1 (cofactor); Spermidine -1 (cofactor); Putrescine -1 (cofactor); TPP -1 (cofactor); Ubiquinone-8 -1 (cofactor); 2-Demethylmenaquinone 8 -1 (cofactor); Menaquinone 8 -1 (cofactor); Calomide -1 (cofactor); Stearoylcardiolipin (B. subtilis) -1 (lipid); Isoheptadecanoylcardiolipin (B. subtilis) -1 (lipid); Anteisoheptadecanoylcardiolipin (B. subtilis) -1 (lipid); Diisoheptadecanoylphosphatidylglycerol -1 (lipid); Dianteisoheptadecanoylphosphatidylglycerol -1 (lipid); Phosphatidylglycerol dioctadecanoyl -1 (lipid); phosphatidylethanolamine dioctadecanoyl -1 (lipid); Diisoheptadecanoylphosphatidylethanolamine -1 (lipid); Dianteisoheptadecanoylphosphatidylethanolamine -1 (lipid); core oligosaccharide lipid A -1 (cellwall); Bactoprenyl diphosphate -1 (cellwall); Peptidoglycan polymer (n subunits) -1 (cellwall)

Reactions by pathway: Acridone alkaloid biosynthesis (3); Aflatoxin biosynthesis (12); Alanine, aspartate and glutamate metabolism (32); Amino Acids and Derivatives (36); Amino sugar and nucleotide sugar metabolism (145); Aminoacyl-tRNA biosynthesis (18); Aminobenzoate degradation (78); Anthocyanin biosynthesis (44); Arachidonic acid metabolism (57); Arginine and proline metabolism (113); Ascorbate and aldarate metabolism (46); Atrazine degradation (21); Benzoate degradation (61); Benzoxazinoid biosynthesis (7); Betalain biosynthesis (12); Biosynthesis of 12-, 14- and 16-membered macrolides (53); Biosynthesis of ansamycins (16); Biosynthesis of siderophore group nonribosomal peptides (4); Biosynthesis of type II polyketide backbone (13); Biosynthesis of type II polyketide products (59); Biosynthesis of unsaturated fatty acids (32); Biosynthesis of vancomycin group antibiotics (9); Biotin metabolism (13); Bisphenol degradation (15); Brassinosteroid biosynthesis (17); Butanoate metabolism (44); Butirosin and neomycin biosynthesis (23); C5-Branched dibasic acid metabolism (20); Caffeine metabolism (35); Caprolactam degradation (20); Carbohydrates (124); Carbon fixation in photosynthetic organisms (14); Carbon fixation pathways in prokaryotes (11); Carotenoid biosynthesis (71); Cell Wall and Capsule (54); Chloroalkane and chloroalkene degradation (34); Chlorocyclohexane and chlorobenzene degradation (70); Citrate cycle (TCA cycle) (13); Clavulanic acid biosynthesis (7); Clustering-based subsystems (64); Cofactors, Vitamins, Prosthetic Groups, Pigments (25); Cutin, suberine and wax biosynthesis (27); Cyanoamino acid metabolism (40); Cysteine and methionine metabolism (61); D-Alanine metabolism (4); D-Arginine and D-ornithine metabolism (10); D-Glutamine and D-glutamate metabolism (7); DDT degradation (12); Dioxin degradation (20); Diterpenoid biosynthesis (48); Dormancy and Sporulation (1); Drug metabolism - cytochrome P450 (39); Drug metabolism - other enzymes (35); Ether lipid metabolism (26); Ethylbenzene degradation (10); Experimental Subsystems (223); Fatty Acids, Lipids, and Isoprenoids (131); Fatty acid biosynthesis (49); Fatty acid degradation (33); Fatty acid elongation (14); Flavone and flavonol biosynthesis (40); Flavonoid biosynthesis (67); Fluorobenzoate degradation (30); Folate biosynthesis (29); Fructose and mannose metabolism (63); Furfural degradation (9); Galactose metabolism (74); Geraniol degradation (18); Glucosinolate biosynthesis (39); Glutathione metabolism (36); Glycerolipid metabolism (20); Glycerophospholipid metabolism (57); Glycine, serine and threonine metabolism (61); Glycolysis / Gluconeogenesis (31); Glycosaminoglycan degradation (5); Glycosphingolipid biosynthesis - ganglio series (16); Glycosphingolipid biosynthesis - globo series (2); Glycosphingolipid biosynthesis - lacto and neolacto series (9); Glycosylphosphatidylinositol(GPI)-anchor biosynthesis (2); Glyoxylate and dicarboxylate metabolism (75); Histidine metabolism (38); Indole alkaloid biosynthesis (36); Inositol phosphate metabolism (51); Insect hormone biosynthesis (12); Isoflavonoid biosynthesis (47); Isoquinoline alkaloid biosynthesis (63); Limonene and pinene degradation (24); Linoleic acid metabolism (14); Lipoic acid metabolism (4); Lipopolysaccharide biosynthesis (25); Lysine biosynthesis (29); Lysine degradation (51); Membrane Transport (45); Metabolism of Aromatic Compounds (2); Metabolism of xenobiotics by cytochrome P450 (109); Methane metabolism (69); Miscellaneous (1); Monoterpenoid biosynthesis (39); Motility and Chemotaxis (1); N-Glycan biosynthesis (8); Naphthalene degradation (43); Nicotinate and nicotinamide metabolism (67); Nitrogen Metabolism (12); Nitrogen metabolism (27); Nitrotoluene degradation (30); Novobiocin biosynthesis (12); Nucleosides and Nucleotides (9); One carbon pool by folate (22); Other (3); Other reactions (11666); Pantothenate and CoA biosynthesis (24); Penicillin and cephalosporin biosynthesis (17); Pentose and glucuronate interconversions (98); Pentose phosphate pathway (37); Peptidoglycan biosynthesis (14); Phenylalanine metabolism (66); Phenylalanine, tyrosine and tryptophan biosynthesis (42); Phenylpropanoid biosynthesis (57); Phosphonate and phosphinate metabolism (31); Phosphorus Metabolism (4); Polycyclic aromatic hydrocarbon degradation (90); Polyketide sugar unit biosynthesis (29); Porphyrin and chlorophyll metabolism (92); Primary bile acid biosynthesis (44); Propanoate metabolism (47); Protein Metabolism (1); Purine metabolism (147); Puromycin biosynthesis (7); Pyrimidine metabolism (117); Pyruvate metabolism (58); Regulation and Cell signaling (1); Respiration (16); Retinol metabolism (26); Riboflavin metabolism (20); Selenocompound metabolism (19); Sesquiterpenoid and triterpenoid biosynthesis (48); Sphingolipid metabolism (48); Starch and sucrose metabolism (74); Steroid biosynthesis (42); Steroid degradation (15); Steroid hormone biosynthesis (100); Stilbenoid, diarylheptanoid and gingerol biosynthesis (10); Streptomycin biosynthesis (20); Stress Response (55); Styrene degradation (15); Sulfur Metabolism (19); Sulfur metabolism (29); Taurine and hypotaurine metabolism (13); Terpenoid backbone biosynthesis (45); Tetracycline biosynthesis (16); Thiamine metabolism (21); Toluene degradation (42); Transport (2567); Tropane, piperidine and pyridine alkaloid biosynthesis (36); Tryptophan metabolism (84); Tyrosine metabolism (91); Ubiquinone and other terpenoid-quinone biosynthesis (60); Valine, leucine and isoleucine biosynthesis (20); Valine, leucine and isoleucine degradation (37); Various types of N-glycan biosynthesis (1); Virulence (22); Vitamin B6 metabolism (39); Xylene degradation (34); Zeatin biosynthesis (24); alpha-Linolenic acid metabolism (26); beta-Alanine metabolism (17)